Alkannin
KEGG compound C10292

## Properties
Formula: C16H16O5
Exact mass: 288.0998
Mol weight: 288.29

## Cross-references
CAS: 517-88-4
PubChem: 12478
KNApSAcK: C00002787
NIKKAJI: J9.234G
